Pathway figure: Astrocytes in the Neurorepair Process
Paper: The Role of Astrocytes in the Neurorepair Process. Raphaela Almeida Chiareli, et al. Front Cell Dev Biol. 2021;9:665795. PMC8186445, F2
Possible Homo sapiens genes, matched automatically to the figure's text: GSK3B, APC, CTNNB1, PITX3, NEUROD1
Possible Mus musculus genes, matched automatically to the figure's text: Apc, Ctnnb1, Pitx3, Neurod1

Caption: The canonical pathway: Wnt binds to the transmembrane receptor Frizzled protein (Fz) and to the low-density protein co-receptor related to the lipoprotein receptor (LRP5/6) to activate the intracellular Dishevelled protein (Dvl), which therefore inhibits the activity of the complex composed of cytoplasmic glycogen synthase kinase 3β (GSK-3β), adenomatous polyposis coli (APC), and Axin, leading to dephosphorylation, aggregation and nuclear translocation of β-catenin. Within the nucleus, β-catenin combines with T cell transcription factor (TCF)/lymphoid reinforcement factor (LEF) to form a complex, leading to transcriptional activation and expression of specific genes. Wnt/β-catenin signaling enhanced neurogenesis by regulating proneural genes (Nurr-1, Pitx-3, Ngn-2, and NeuroD1).
